MNXR171629: reaction in the MetaNetX namespace

Reaction: 3-(imidazol-5-yl)pyruvate + NH4(+) + H2O2 = L-histidine + O2 + H2O
Mass and charge balanced.

The same reaction in each source database:
- Rhea 61228: L-histidine + O2 + H2O = 3-(imidazol-5-yl)pyruvate + H2O2 + NH4(+)
